Protein: SNAP91 (synaptosome associated protein 91)
Species: Homo sapiens
Database: PhosphoSitePlus regulatory sites
Protein type: Vesicle
UniProt: O60641

Modified sites with a known effect (1):
- S313 phosphorylation: SPATTVTsPNSTPAK | function: molecular association, regulation | protein binding: PLD1 (induced) | PMID 21296491
